Compound-target network of EIF
Effects of estrogen inhibition formula herbal mixture for danazol-induced precocious puberty in female rats: an experimental study with network pharmacology. Seung Chan Park, et al. Integr Med Res. 2021 Sep;10(3):100708. PMC7903350, F6

Compound-target network of EIF. Rectangles represent the compounds, and circles represent the targets, and the edge indicates the interaction between the compound and the target. The targets of EIF were colored to indicate the pathways related to precocious puberty (GnRH signaling pathway and ovarian steroidogenesis pathway). The size of each node is proportional to its degree (the number of edges). Genes directly associated with precocious puberty are bordered in the network.

Possible Homo sapiens genes, matched automatically to the figure's text: MAP2K1, PELP1, FOXO3, IGF1R, PRLR, EGFR, CDKN1A, SOS1, BCL2L1, EGF, GNAI1, GRB2, MDM2, BCAR1, VEGFA, INSR, TP53, KDR, AKT1, EP300, PTEN, CYP17A1, CREBBP, MTOR, CYP19A1, SRC, PTPN1, GNAS, PTK2B, NCOA1, NCOA2, GSK3B, NOS3, ESR1, ATM, INS, PIK3R1, AR, PIK3CG, PIK3CA, GNRH1, KISS1, TACR2, CYP1A1, TAC1, TACR3, IRS1, GHRH, GNG2, TAC3, PPP2CA, ABL1, VCL
